Reaction: UMP + UDPglucose <-> UMP + UDPglucose (SABIO-RK)

Arabidopsis thaliana: enzyme, UTR3 (Q9M9S6). Source: The nucleotide sugar transporters AtUTr1 and AtUTr3 are required for the incorporation of UDP-glucose into the endoplasmic reticulum, are essential for pollen development and are needed for embryo sac progress in Arabidopsis thaliana (PMID 19906043).
  UDPglucose + UMP => UDPglucose + UMP; recombinant; pH 7.8; concentration(UMP) 0.0002 M, Km(UDPglucose) 6.4e-06 M, concentration(UDPglucose) 1e-06 to 2e-05 M, Vmax 7e-11 mol s^-1 g^-1